A KEGG ortholog group

[Reactions catalysed]
* Carnosine + H2O <=> beta-Alanine + L-Histidine (R01166)
* Homocarnosine + H2O <=> 4-Aminobutanoate + L-Histidine (R01992)
* beta-Alanyl-N(pi)-methyl-L-histidine + H2O <=> beta-Alanine + N(pi)-Methyl-L-histidine (R03288)

[Pathways]
* Arginine and proline metabolism (map00330)
* Histidine metabolism (map00340)
* beta-Alanine metabolism (map00410)
* Metabolic pathways (map01100)

[Functional classification]
* KEGG Orthology (KO) > Brite Hierarchies > Protein families: metabolism > Peptidases and inhibitors
* Enzymes > 3. Hydrolases > 3.4  Acting on peptide bonds (peptidases) > 3.4.13  Dipeptidases > 3.4.13.20  this ortholog
* Peptidases and inhibitors > Metallo peptidases > Family M20

The ortholog described above: beta-Ala-His dipeptidase
KEGG ortholog K05604
Symbol: CNDP1
EC: 3.4.13.20

[Genes in model organisms]
* Homo sapiens (human): CNDP1
* Mus musculus (house mouse): Cndp1
* Rattus norvegicus (rat): Cndp1

[References]
* Lenney JF et al. Human serum carnosinase: characterization, distinction from cellular carnosinase, and activation by cadmium. Clin Chim Acta 123:221-31 (1982) PMID:7116644
* Ahluwalia TS et al. Common variants in CNDP1 and CNDP2, and risk of nephropathy in type 2 diabetes. Diabetologia 54:2295-302 (2011) doi:10.1007/s00125-011-2178-5
